MNXR150555: S-adenosyl-L-methionine:malonyl-[acyl-carrier protein] O-methyltransferase

Reaction: S-adenosyl-L-homocysteine + Malonyl-[acp] methyl ester = S-adenosyl-L-methionine + carboxyacetyl-[acyl-carrier protein]
Not balanced or not checked.
EC numbers: 2.1.1.197 (malonyl-[acyl-carrier protein] O-methyltransferase)

The same reaction in each source database:
- KEGG R09543 (S-adenosyl-L-methionine:malonyl-[acyl-carrier protein] O-methyltransferase): S-Adenosyl-L-methionine + Malonyl-[acyl-carrier protein] <=> S-Adenosyl-L-homocysteine + Malonyl-[acp] methyl ester
